Organism: Homo sapiens
Assembly: Heterodimer

Components:
glutathione (CHEBI:16856), 1 copy
di-mu-sulfido-diiron(2+) (CHEBI:33737), 1 copy
GLRX5 (Glutaredoxin-related protein 5, mitochondrial, UniProt Q86SX6), 1 copy
BOLA1 (BolA-like protein 1, UniProt Q9Y3E2), 1 copy

Disease: Adult-onset autosomal recessive sideroblastic anemia [MONDO:0014804]: a very rare non-syndromic autosomal recessive pyridoxine-refractory sideroblastic anemia due to a splice defect of glutaredoxin-5 (GLRX5) described in a single patient with adult onset microcytic hypochromic anemia with liver iron overload and type 2 diabetes.; Childhood-onset spasticity with hyperglycinemia [MONDO:0014803]: a rare neurometabolic disease characterized by a childhood onset of progressive spastic ataxia associated with gait disturbances, hyperreflexia, extensor plantar responses and non-ketotic hyperglycinemia typically revealed by biochemical analysis. Additional signs of upper extremity spasticity, dysarthria, learning difficulties, poor concentration, nystagmus, optic atrophy and reduced visual acuity may also be associated.
hu.MAP: huMAP3_00339.1
Evidence: physical interaction evidence used in manual assertion (ECO:0000353); intact:EBI-27036426
References: PMID 32910989, PMID 22746225, PMID 27532772

Complex: Mitochondrial BOLA1-GLRX5 iron-sulfur cluster assembly complex
Complex Portal accession: CPX-6862
Also called: BOLA1-GRX5 complex; BOLA1-GLRX5 Fe-S cluster assembly complex

Reversibly binds [2Fe-2S] clusters and appears to play a role in Fe-S cluster assembly and trafficking, and in transferring an intact [2Fe-2S] cluster to an apo acceptor protein. Active in the mitochondria.

Properties: [2Fe-2S]-bridged heterocomplex with GLRX5 providing two Cys ligands from the Cys-Gly-Phe-Ser (CGSF) active site and one glutathione molecule. BOLA1 provides an invariant His which serves as a cluster ligand.

Gene Ontology: cell redox homeostasis (GO:0045454); mitochondrion (GO:0005739); iron-sulfur cluster assembly (GO:0016226); iron-sulfur cluster assembly complex (GO:1990229); intracellular iron ion homeostasis (GO:0006879)